Reactions and enzymes of one metabolic pathway
1. alpha-D-glucose 1-phosphate = D-glucose 6-phosphate
   enzyme: phosphoglucosamine mutase (EC 5.4.2.10) [Escherichia coli K-12 glmM; Bacillus subtilis subsp. subtilis str. 168 glmM]; phosphoglucomutase (alpha-D-glucose-1,6-bisphosphate-dependent) (EC 5.4.2.2) [Homo sapiens PGM1, PGM2; Mus musculus Pgm1, Pgm2; Saccharomyces cerevisiae S288C PGM1, PGM2; Escherichia coli K-12 pgm; Arabidopsis thaliana At1g23190, At1g70730, PGMP; Bacillus subtilis subsp. subtilis str. 168 pgcA]; phosphoacetylglucosamine mutase (EC 5.4.2.3) [Homo sapiens PGM3; Mus musculus Pgm3; Saccharomyces cerevisiae S288C PCM1; Arabidopsis thaliana DRT101]; phosphoglucomutase (glucose-cofactor) (EC 5.4.2.5); phosphomannomutase (EC 5.4.2.8) [Homo sapiens PMM1, PMM2; Mus musculus Pmm1, Pmm2; Saccharomyces cerevisiae S288C SEC53; Escherichia coli K-12 manB; Arabidopsis thaliana PMM]
   note: natural substrates
   ids: KEGG R08639; MetaCyc PHOSPHOGLUCMUT-RXN,RXN-16999; SABIO-RK 12817,7674; BRENDA BR18,BS1162
2. UTP + alpha-D-glucose 1-phosphate = diphosphate + UDP-glucose
   enzyme: UDP-N-acetylglucosamine diphosphorylase (EC 2.7.7.23) [Homo sapiens UAP1; Mus musculus Uap1; Saccharomyces cerevisiae S288C QRI1; Escherichia coli K-12 glmU; Arabidopsis thaliana GLCNAC1PUT1, GLCNAC1PUT2; Bacillus subtilis subsp. subtilis str. 168 glmU]; glucose-1-phosphate thymidylyltransferase (EC 2.7.7.24) [Escherichia coli K-12 rfbA, rffH; Bacillus subtilis subsp. subtilis str. 168 rmlA]; nucleoside-triphosphate-aldose-1-phosphate nucleotidyltransferase (EC 2.7.7.28); glucose-1-phosphate cytidylyltransferase (EC 2.7.7.33) [Bacillus subtilis subsp. subtilis str. 168 yfnH]; glucuronate-1-phosphate uridylyltransferase (EC 2.7.7.44); UTP-monosaccharide-1-phosphate uridylyltransferase (EC 2.7.7.64) [Arabidopsis thaliana USP]; UDP-N-acetylgalactosamine diphosphorylase (EC 2.7.7.83) [Homo sapiens UAP1; Mus musculus Uap1; Arabidopsis thaliana GLCNAC1PUT1, GLCNAC1PUT2]; UTP-glucose-1-phosphate uridylyltransferase (EC 2.7.7.9) [Homo sapiens UGP2; Mus musculus Ugp2; Saccharomyces cerevisiae S288C UGP1, YHL012W; Escherichia coli K-12 galF, galU; Arabidopsis thaliana GLCNAC1PUT2, UGP1, UGP2, UGP3; Bacillus subtilis subsp. subtilis str. 168 gtaB, yngB, ytdA]
   note: UDP-sugar pyrophosphorylase; natural substrates
   ids: KEGG R00289,R08845; MetaCyc GLUC1PURIDYLTRANS-RXN; SABIO-RK 68,8973; BRENDA BR47905,BR48768,BS383404
3. alpha-D-glucose 6-phosphate = beta-D-fructofuranose 6-phosphate
   enzyme: glucose-6-phosphate isomerase (EC 5.3.1.9) [Homo sapiens GPI; Mus musculus Gpi; Saccharomyces cerevisiae S288C PGI1; Escherichia coli K-12 pgi; Arabidopsis thaliana PGI1, PGIC; Bacillus subtilis subsp. subtilis str. 168 pgi]
   note: reversible; natural substrates
   ids: KEGG R02740; MetaCyc PGLUCISOM-RXN; BRENDA BR240
4. UDP-alpha-D-glucose + D-fructose 6-phosphate = UDP + sucrose 6F-phosphate
   enzyme: sucrose synthase (EC 2.4.1.13) [Arabidopsis thaliana SUS1, SUS2, SUS3, SUS4, SUS5, SUS6]; sucrose-phosphate synthase (EC 2.4.1.14) [Arabidopsis thaliana SPS1, SPS2, SPS3, SPS4]
   note: natural substrates
   ids: KEGG R00766,R06073; MetaCyc SUCROSE-PHOSPHATE-SYNTHASE-RXN; SABIO-RK 8678; BRENDA BR47559,BS355460
5. ATP + alpha-D-glucose = ADP + D-glucose 6-phosphate
   enzyme: glucokinase (EC 2.7.1.2) [Saccharomyces cerevisiae S288C EMI2, GLK1; Escherichia coli K-12 glk; Bacillus subtilis subsp. subtilis str. 168 glcK]; fructokinase (EC 2.7.1.4) [Escherichia coli K-12 mak; Arabidopsis thaliana At2g31390, At1g06030, At1g06020, At3g59480, At4g10260, At1g66430, At5g51830, At1g50390; Bacillus subtilis subsp. subtilis str. 168 gmuE]; allose kinase (EC 2.7.1.55) [Escherichia coli K-12 alsK]; N-acetylglucosamine kinase (EC 2.7.1.59) [Homo sapiens NAGK; Mus musculus Nagk; Saccharomyces cerevisiae S288C NGK1; Escherichia coli K-12 nagK]; N-acylmannosamine kinase (EC 2.7.1.60) [Homo sapiens GNE, NAGK; Mus musculus Gne, Nagk; Escherichia coli K-12 nanK]; glucose-6-phosphatase (EC 3.1.3.9) [Homo sapiens G6PC1, G6PC2, G6PC3; Mus musculus G6pc1, G6pc2, G6pc3]; hexokinase (EC 2.7.1.1) [Homo sapiens HKDC1, HK1, HK2, HK3, GCK; Mus musculus Hkdc1, Hk1, Hk2, Hk3, Gck; Saccharomyces cerevisiae S288C HXK1, HXK2; Arabidopsis thaliana HXK1, HXK2, HXK3, At3g20040, At1g47840, At4g37840]
   note: natural substrates
   ids: KEGG R00299; MetaCyc GLUCOKIN-RXN; SABIO-RK 6915,793,9175; BRENDA BR47759,BS452237
6. plant soluble heteroglycan + D-glucopyranose = plant soluble heteroglycan + maltose
   enzyme: 4-alpha-glucanotransferase (EC 2.4.1.25) [Homo sapiens AGL; Saccharomyces cerevisiae S288C GDB1; Escherichia coli K-12 malQ; Arabidopsis thaliana DPE1, DPE2]
   note: natural substrates
   ids: MetaCyc RXN-14354
7. sucrose 6F-phosphate + H2O = sucrose + phosphate
   enzyme: sucrose-phosphate phosphatase (EC 3.1.3.24) [Arabidopsis thaliana SPP1, SPP2, SPP3A, SPP3B]
   note: natural substrates
   ids: KEGG R00805,R06211; MetaCyc SUCROSE-PHOSPHATASE-RXN; SABIO-RK 1150; BRENDA BR12744
8. plant soluble heteroglycan + phosphate = plant soluble heteroglycan + alpha-D-glucopyranose 1-phosphate
   enzyme: glycogen phosphorylase (EC 2.4.1.1) [Homo sapiens PYGB, PYGL, PYGM; Mus musculus Pygb, Pygl, Pygm; Saccharomyces cerevisiae S288C GPH1; Escherichia coli K-12 glgP, malP; Arabidopsis thaliana PHS1, PHS2; Bacillus subtilis subsp. subtilis str. 168 glgP]
   note: natural substrates
   ids: MetaCyc RXN-14353
Gene names in square brackets are Swiss-Prot proteins with that EC number.

Pathway: sucrose biosynthesis II (MetaCyc pathway; reactions matched in BKMS-react)